Pathway figure: Simplified schematic of the Nod factor-induced signaling pathway in host plants
Paper: Modulation of Root Nitrogen Uptake Mechanisms Mediated by Beneficial Soil Microorganisms. Francisco Albornoz, et al. Plants (Basel). 2025 Sep;14(17). PMC12430832, F1
Candidate Homo sapiens genes, from OCR of the figure and alias matching: ATN1, CYGB, RTN2, BCAR3, SH2D3A, NIN

Caption: Simplified schematic of the Nod factor-induced signaling pathway in host plants. Bacterial Nod factors are perceived by LysM-type receptors (NFR1/NFR5) located in the plasma membrane, triggering a transcriptional cascade involving NSP1/NSP2. This signaling leads to the activation of NIN and the expression of ENOD genes
